UDP-alpha-D-galactose + GD2 <=> UDP + GD1b
KEGG reaction R05110

Equation
UDP-alpha-D-galactose + GD2 <=> UDP + GD1b

Compounds
- UDP (C00015, C9H14N2O12P2)
- UDP-alpha-D-galactose (C00052, C15H24N2O17P2)
- GD2 (C06134, C61H103N4O34R)
- GD1b (C06141, C67H113N4O39R)

Substrate-product pairs
- UDP / UDP-alpha-D-galactose (RC00005)
- GD2 / GD1b (RC00049)

Enzymes
- ganglioside galactosyltransferase (EC 2.4.1.62)

Comment
- Same as: R05948
